CCND1: pathway-derived functional interactions
Reactome functional interaction network. Organism: Homo sapiens.

CCND1 acts on [activation, inhibition, same complex, shared input] CDKN2A.
CCND1 acts on [activation] FOXM1, SUV39H1.
CCND1 acts on [catalysis, same complex, shared input] CBFB.
CCND1 acts on [catalysis] E2F4, E2F5, RBL1, RBL2, RUNX2.
CCND1 inhibits (-) [activation, inhibition, same complex, same reaction, shared input] CDK6.
CCND1 inhibits (-) and is acted on by [activation, inhibition, same complex, shared input] CDKN1A, CDKN1B.
CCND1 is acted on by [activation, catalysis] SMARCA2, SMARCA4, SMARCB1, SMARCC1, SMARCC2.
CCND1 is acted on by [activation, same complex, shared input] AR.
CCND1 is acted on by [activation, same complex] PRMT5, WDR77.
CCND1 is acted on by [activation] MAPK12.
CCND1 is acted on by [catalysis, expression control, same reaction, shared input] EP300.
CCND1 is acted on by [catalysis, expression control, shared input] TCF7L2.
CCND1 is acted on by [catalysis, expression control] LEF1.
CCND1 is acted on by [catalysis, same complex, same reaction] CREBBP.
CCND1 is acted on by [catalysis, shared input] TCF7L1.
CCND1 is acted on by [catalysis] ADRM1, ARID1A, BCL9, CCNH, CDK7, CTNNB1, EP400, GSK3B, HELLS, HLTF, MNAT1, PSMA1, PSMA2, PSMA3, PSMA4, PSMA5, PSMA6, PSMA7, PSMB1, PSMB2, PSMB3, PSMB4, PSMB5, PSMB6, PSMB7, PSMC1, PSMC2, PSMC3, PSMC4, PSMC5, PSMC6, PSMD1, PSMD11, PSMD12, PSMD13, PSMD14, PSMD2, PSMD3, PSMD6, PSMD7, PSMD8, PYGO1, PYGO2, SEM1, SMAD1, SMAD4, SMARCA1, SMARCA5, SMARCAL1, SMARCD1, SMARCD2, SMARCD3, SMARCE1, SRCAP.
CCND1 is acted on by [expression control] ATF2, CREB1, CREM, CTCF, EGR1, ESR1, FLI1, FOS, HIF1A, JUN, MAX, NANOG, NFKB1, POU2F1, RAD21, RELA, SP1, SP2, SP3, SP4, STAT3, STAT5A, STAT5B, TAF7, TP53, USF1.
CCND1 is functionally linked, without direction, to [activation, catalysis, inhibition, same reaction] TFDP1.
CCND1 is functionally linked, without direction, to [activation, catalysis, inhibition] RB1.
CCND1 is functionally linked, without direction, to [activation, inhibition, same reaction] E2F1, E2F3.
CCND1 is functionally linked, without direction, to [activation, inhibition] E2F2, HDAC1.
CCND1 is functionally linked, without direction, to [catalysis, inhibition, same reaction] TFDP2.
CCND1 is functionally linked, without direction, to [same complex, shared input] BRD2, COPRS, HDAC4, MYB, PTK6, RPS27A, RUNX3, UBA52, UBB, UBC.
CCND1 is functionally linked, without direction, to [same reaction] CCND2, CCND3, CCNE1, CCNE2, CDK2, KAT2B, MAML1, MAML2, MAML3, NOTCH1, RBPJ, SNW1.
CCND1 is inhibited by (-) [inhibition, same complex, same reaction, shared input] CDK4.
CCND1 is inhibited by (-) [inhibition] CDKN2B, CDKN2C, CDKN2D.